Organism: Gallus gallus

Receptors in cell-cell communication lists:
- ADAM10: listed by ConnectomeDB2025; inferred from the human pair; PMID 16239146, 23108669
- EPHA1: listed by ConnectomeDB2025; inferred from the human pair; PMID 22568954
- EPHA10: listed by ConnectomeDB2025; inferred from the human pair; PMID 15777695
- EPHA2: listed by ConnectomeDB2025; inferred from the human pair; PMID 15777695, 22568954
- EPHA3 (Ephrin type-A receptor 3): listed by ConnectomeDB2025; PMID 20697431, 22568954, 25993310, 9245480, 9751130
- EPHA4 (Ephrin type-A receptor 4): listed by ConnectomeDB2025; inferred from the human pair; PMID 22568954, 23385583, 23959867
- EPHA5 (Ephrin type-A receptor 5): listed by ConnectomeDB2025; inferred from the human pair; PMID 10531456, 22568954
- EPHA6: listed by ConnectomeDB2025; inferred from the human pair; PMID 22568954
- EPHA7 (Ephrin type-A receptor 7): listed by ConnectomeDB2025; inferred from the human pair; PMID 10366629, 22568954
- EPHA8: listed by ConnectomeDB2025; inferred from the human pair; PMID 11416136, 22568954
- EPHB2 (Ephrin type-B receptor 2): listed by ConnectomeDB2025; inferred from the human pair; PMID 15107857, 22568954

Ligand: EFNA5
Protein name: Ephrin-A5